Text mining of the figure suggests these Homo sapiens genes: CDH1, GSK3B, APC, CTNNB1

Caption: Vanillin derivatives reverse F. nucleatum-induced proliferation and migration of CRC through the E-cadherin/β-catenin pathway.
Paper: Vanillin Derivatives Reverse Fusobacterium nucleatum-Induced Proliferation and Migration of Colorectal Cancer Through E-Cadherin/β-Catenin Pathway. Zhongkun Zhou, et al. Front Pharmacol. 2022;13:841918. PMC8931468, F6
Pathway figure: Vanillin Derivatives Reverse Fusobacterium nucleatum-Induced Proliferation and Migration of Colorectal Cancer Through E-Cadherin/Beta-Catenin Pathway
